trans-2-C20-CoA (cpd16838) in ModelSEED biochemistry

Formed in:
- 3-hydroxy-C20-CoA <=> trans-2-C20-CoA (rxn13166)
Consumed in:
- NADPH + H+ + trans-2-C20-CoA <=> NADP + C20-CoA (rxn13102)